A compound

Properties
* Formula: C10H14N2O
* Exact mass: 178.1106
* Mol weight: 178.23

Reactions
* Monoethylglycinexylidide <=> this compound (R08296)
* this compound <=> 2,6-Dimethylaniline (R08299)

Pathways
* Drug metabolism - cytochrome P450 (map00982)

Name of this compound: Glycinexylidide
KEGG compound C16569
Also called: GX

Cross-references
* CAS: 18865-38-8
* PubChem: 51090898
* ChEBI: 357241
* NIKKAJI: J401.554A
